Pathway figure: Ginsenoside Rc Promotes Bone Formation in Ovariectomy-Induced Osteoporosis In Vivo and Osteogenic Differentiation In Vitro
Paper: Ginsenoside Rc Promotes Bone Formation in Ovariectomy-Induced Osteoporosis In Vivo and Osteogenic Differentiation In Vitro. Nan Yang, et al. Int J Mol Sci. 2022 Jun;23(11):6187. PMC9181096, F11
Possible Homo sapiens genes, matched automatically to the figure's text: CTNNB1, APC, GSK3B, RUNX2

Caption: Schematic illustration of the role of ginsenoside Rc in the Wnt signaling pathway (created with BioRender.com). OVX: Ovariectomize; DSH: Dishevelled; APC: Adenomatosis Polposis Colis; GSK-3β: Glycogen synthase kinase 3β; TCF/LEF: T-Cell factor/Lymphoid Enhance Factor; RUNX2: Runt-related transcription factor 2; OCN:Osteocalcin; ALP: Alkaline phosphatase; COL1: Collagen I.
